EC 3.1.1.11: pectinesterase (BRENDA) (part 5 of 14)
Reaction: Pectin + n H2O = n methanol + pectate

Inhibitors (-):
- 10 mg/ml sucrose and 10 mg/ml coumaric acid have no effect on enzyme activity; Aspergillus flavus [Jiang 2014]
- a purified kiwi (Actinidia chinensis) pectin methylesterase inhibitor has no effect on the activity of the enzyme; Arabidopsis thaliana [Dedeurwaerder 2009]
- analysis of inhibition of the enzyme by polyphenols such as catechins and tannic acid, or polyphenon 60 mixture, overview. The fungal PME is not sensitive to inhibition, overview; Botrytis cinerea [L'Enfant 2015]
- analysis of inhibition of the enzyme by polyphenols such as catechins and tannic acid, overview; Arabidopsis thaliana, Citrus sinensis [L'Enfant 2015]
- analysis of the effect of high hydrostatic pressure treatment combined with moderate processing temperatures (25-50°C) on the inactivation of pectin methyl esterase in orange juice. The greatest reduction of pectin methyl esterase of 90.05% is obtained at 50°C and 500 MPa of pressure for 15 min, therefore, the pectin methyl esterase enzyme is highly resistant to the treatments by high hydrostatic pressure; Citrus sinensis [Torres 2016]
- effects of hormones and stresses on isozyme expression, overview; Arabidopsis thaliana [Pelloux 2007]
- endogenous inhibitor PMEI5 does not act through HMS in the embryo cell wall; Arabidopsis thaliana [Levesque-Tremblay 2015]
- inhibition of the activation of the enzyme PME retardes the hydrolysis of pectin and texture softening during storage, e.g. by lowering pH and ethylene concentration; Psidium guajava [Garcia-Betanzos 2017]
- no inhibition by PME inhibitor from kiwi fruits; Sphenophorus levis [Habrylo 2018]
- no inhibition by Tween 20 and Triton X100 at 5 mM; Acetivibrio thermocellus [Rajulapati 2017]
- no inhibition by proteinaceous pectin methylesterase inhibitor isolated from kiwi fruit; Aspergillus aculeatus [Duvetter 2005]
- no inhibition by up to 10 mM spermidine at 30°C; Citrus x paradisi [Corredig 2000]
- not inhibited by proteinaceous pectin methylesterase inhibitor from kiwi fruit; Aspergillus aculeatus, Aspergillus niger, Dickeya chrysanthemi [Jolie 2010]
- rice contains 49 PMEIs, including OsPMEI28; Citrus sinensis [Nguyen 2017]
- the pectinmethylesterase catalyzes pectin de-esterification accelerates by increasing pressure up to 200 MPa in presence of tomato polygalacturonase, higher pressures diminished the tomato pectinmethylesterase activity becoming even lower as compared to atmospheric pressure; Solanum lycopersicum [Verlent 2007]
- (-)-epigallocatechin (82% residual activity at 20 mg/ml); Aspergillus flavus [Jiang 2014]
- (-)-epigallocatechin gallate (exhibits 97.8% inhibition at 1 mg/ml and 47.0% at 0.1 mg/ml); Sphenophorus levis [Habrylo 2018]
- (E)-1-(2-nitroethenyl)-4-(2-propenyloxy)-benzene; Arabidopsis thaliana, Citrus sinensis [L'Enfant 2015]
- (NH4)2SO4; Acrocylindrium sp. [Versteeg 1979, Kimura 1973]
- (NH4)Cl; Acrocylindrium sp. [Versteeg 1979, Kimura 1973]
- 1-(3,4-dihydroxyphenyl)-2-([1-(1-naphthyl)-1H-tetrazol-5-yl]thio)ethanone; Arabidopsis thaliana, Citrus sinensis [L'Enfant 2015]
- 1-(3,6-dichloro-9H-carbazoyl-9-yl)-3-morpholinopropan-2-ol; Arabidopsis thaliana, Citrus sinensis [L'Enfant 2015]
- 10-(hydroxymethylene)-9(10H)-phenanthrenone; Arabidopsis thaliana, Citrus sinensis [L'Enfant 2015]
- 2-(2-[4-(trifluoromethyl)phenyl]hydrazylidene)propanedinitrile; Arabidopsis thaliana, Citrus sinensis [L'Enfant 2015]
- 2-(3,4-dihydro-1(2H)-naphthalenylidene)hydrazinecarbothioamide; Arabidopsis thaliana, Citrus sinensis [L'Enfant 2015]
- 2-(3-chloro-2-fluorophenyl)-2,3-dihydroisothiazol-3-one; Arabidopsis thaliana, Citrus sinensis [L'Enfant 2015]
- 2-[(4-chlorophenyl)sulfonyl]-2,4-dihydro-4-(2-propen-1-yl)-5-propyl-3H-pyrazol-3-one; Arabidopsis thaliana, Citrus sinensis [L'Enfant 2015]
- 2-chloro-3-(2-methylphenoxy)-1,4-dihydro-naphthalene-1,4-dione; Arabidopsis thaliana, Citrus sinensis [L'Enfant 2015]
- 2-methoxyacridin-9-amine; Arabidopsis thaliana, Citrus sinensis [L'Enfant 2015]
- 3H-pyrazol-3-one; Arabidopsis thaliana, Citrus sinensis [L'Enfant 2015]
- 4-(3-hydroxy-3-methylbut-1-ynyl)benzaldehyde-2-phenylhydrazone; Arabidopsis thaliana, Citrus sinensis [L'Enfant 2015]
- 4-[1-(fur-2-oyl)pyrazol-5-yl]-5-methyl-1-phenylpyrazole; Arabidopsis thaliana, Citrus sinensis [L'Enfant 2015]
- [5-(4-chlorophenyl)-3-thienyl]-(piperidino)-methanone; Arabidopsis thaliana, Citrus sinensis [L'Enfant 2015]
- Al3+; Acetivibrio thermocellus [Rajulapati 2017]
- AlCl3; Coniella diplodiella [Versteeg 1979]
- beta-mercaptoethanol (96% residual activity at 1 mM); Penicillium oxalicum [Tu 2014]
- Ca2+ (60 mM Ca2+ decreases enzyme activity at atmospheric pressure and 45-60°C, but increases activity at elevated pressure up to 300 MPa); Solanum lycopersicum [Van Den Broeck 2000]
- catechinhydrate (83% residual activity at 20 mg/ml); Aspergillus flavus [Jiang 2014]
- Co2+ (52% residual activity at 100 mM); Aspergillus niger [Jiang 2013]
- copper sulfate; Arabidopsis thaliana [L'Enfant 2015]
- copper sulfate (only slight inhibition); Citrus sinensis [L'Enfant 2015]
- coumaric acid; Aspergillus aculeatus, Aspergillus niger, Daucus carota subsp. sativus, Dickeya chrysanthemi, Solanum lycopersicum [Jolie 2010]
- Cu2+; Aspergillus oryzae, Carica papaya, Acetivibrio thermocellus [Lim 1983, Kotnala 2018, Rajulapati 2017]
- D-galacturonate (slight); Dickeya chrysanthemi [Pitkänen 1992]
- D-glucose; Aspergillus aculeatus, Aspergillus niger, Daucus carota subsp. sativus, Dickeya chrysanthemi, Solanum lycopersicum [Jolie 2010]
- dense phase carbon dioxide (the maximum reduction of the residual activity of apple PME exposed to dense phase carbon dioxide is 94.57% at 55?C for 60 min, the residual activity of apple PME after dense phase carbon dioxide exhibits no reduction or reactivation for 4 weeks at 4°C); Malus sp. [Zhi 2008]
- EDTA; Citrus sinensis, Aspergillus pseudoglaucus, Prunus armeniaca, Acetivibrio thermocellus [Koerner 1980, Arotupin 2008, Ozler 2008, Rajulapati 2017]
- EDTA (partial inhibition at 10 mM; slight inhibition); Phaseolus vulgaris [Anthon 2006]
- EGTA; Acetivibrio thermocellus [Rajulapati 2017]
- EGTA (EGTA treatment reduces PME activity, but the addition of Ca2+ with EGTA reinstates the activity in response to heat shock); Glycine max [Wu 2010]
- epigallocatechin gallate (47% residual activity at 20 mg/ml); Aspergillus flavus [Jiang 2014]
- epigallocatechin gallate (natural inhibitor for pectin methyl esterase, acts as a non-specific pan-inhibitor for PME); Castilleja indivisa, Citrus sp., Cuscuta pentagona, Solanum lycopersicum [Lewis 2008]
- Fe2+; Carica papaya, Acetivibrio thermocellus [Kotnala 2018, Rajulapati 2017]
- FeCl3; Coniella diplodiella, Vitis sp. [Versteeg 1979]
- gallic acid; Aspergillus aculeatus, Aspergillus niger, Daucus carota subsp. sativus, Dickeya chrysanthemi, Solanum lycopersicum [Jolie 2010]
- gallic acid (80% residual activity at 20 mg/ml); Aspergillus flavus [Jiang 2014]
- gallocatechin gallate; Castilleja indivisa, Citrus sp., Cuscuta pentagona, Solanum lycopersicum [Lewis 2008]
- glycerol; Aspergillus aculeatus, Aspergillus niger, Daucus carota subsp. sativus, Dickeya chrysanthemi, Solanum lycopersicum [Jolie 2010]
- Hg(CH3COO)2; Athelia rolfsii [Versteeg 1979, Yoshihara 1977]
- Hg2+; Aspergillus oryzae [Lim 1983]
- Hg2+ (almost complete inhibition at 5 mM); Acetivibrio thermocellus [Rajulapati 2017]
- HgCl2; Acrocylindrium sp. [Versteeg 1979, Kimura 1973]
- HgCl2 (1.0 mM of HgCl2 results in approximately 50% loss of enzyme activity, while concentration of 8 mM produces complete loss of enzyme activity); Aspergillus pseudoglaucus [Arotupin 2008]
- hydrazine; Arabidopsis thaliana, Citrus sinensis [L'Enfant 2015]
- Iodine; Prunus armeniaca, Aspergillus aculeatus, Aspergillus niger, Daucus carota subsp. sativus, Dickeya chrysanthemi, Solanum lycopersicum [Ozler 2008, Jolie 2010]
- iodoacetic acid; Aspergillus oryzae, Aspergillus pseudoglaucus [Lim 1983, Arotupin 2008]
- K+ (73% residual activity at 100 mM); Aspergillus niger [Jiang 2013]
- K2SO4; Citrus sinensis [Do Amaral 2005]
- Lauryl sulfate; Prunus armeniaca [Ozler 2008]
- Li2SO4; Citrus sinensis [Do Amaral 2005]
- LiCl; Citrus sinensis [Do Amaral 2005]
- Mg2+ (86% residual activity at 100 mM); Aspergillus niger [Jiang 2013]
- Mn2+ (61% residual activity at 100 mM); Aspergillus niger [Jiang 2013]
- N'1-[2-(tert-butyl)-5-(trifluoromethyl)-pyrazolo[1,5-alpha]-pyrimidin-7-yl]-4-chlorobenzenohydrazide; Arabidopsis thaliana, Citrus sinensis [L'Enfant 2015]
- N'6-[3,5-di-(trifluoromethyl)phenyl]-5-oxo-2,3-dihydro-5H-pyrimido-[2,1-b][1,3]thiazole-6-carbohydrazide; Arabidopsis thaliana, Citrus sinensis [L'Enfant 2015]
- N-(1,4-dibenzoyl-5-phenyl-4,5-dihydro-1H-1,2,4-triazol-3-yl)-benzamide; Arabidopsis thaliana, Citrus sinensis [L'Enfant 2015]
- N-(3,5-dichlorophenyl)-N'-[5-(2-furyl)-1H-pyrazol-3-yl]urea; Arabidopsis thaliana, Citrus sinensis [L'Enfant 2015]
- N-(4-chloro-2-nitrophenyl)-N'-phenylurea; Arabidopsis thaliana, Citrus sinensis [L'Enfant 2015]
- N-(4-methyl-2-thienyl)-N'-[4-(trifluoromethyl)phenyl]-urea; Arabidopsis thaliana, Citrus sinensis [L'Enfant 2015]
- N-[(2-chlorobenzoyl)oxy]-2,1,3-benzoxadiazole-5-carboximidamide; Arabidopsis thaliana, Citrus sinensis [L'Enfant 2015]
- N1-[3-(trifluoromethyl)phenyl]-3-(2-thienylthio)-propanamide; Arabidopsis thaliana, Citrus sinensis [L'Enfant 2015]
- N4-(2-furylmethyl)-2-(2,3-dihydro-1,4-benzodioxin-2-yl)-1,3-thiazole-4-carboxamide; Arabidopsis thaliana, Citrus sinensis [L'Enfant 2015]
- Na2SO4; Citrus sinensis [Do Amaral 2005]
- NaCl (NaCl causes loss of 40% and 90% of enzyme activity at 0.1 M and 0.5 M, respectively); Sphenophorus levis [Habrylo 2018]
- NaCl (activity decreases in the presence of 0.1 M NaCl and is 4times lower in 0.5 M NaCl); Arabidopsis thaliana [Dedeurwaerder 2009]
- NEM; Aspergillus oryzae [Lim 1983]
- Ni2+; Carica papaya [Kotnala 2018]
- Ni2+ (47% residual activity at 100 mM); Aspergillus niger [Jiang 2013]
- NiCl2; Vitis sp. [Versteeg 1979]
- PbCl2; Aspergillus pseudoglaucus [Arotupin 2008]
- pectate; Trichoderma reesei, Citrus sinensis, Phytophthora infestans [Markovic 1985b, Versteeg 1979]
- Pectin (inhibits hydrolysis of p-nitrophenyl acetate); Glycine max [Nari 1991]
- pectin methylesterase inhibitor (PMEI); Actinidia deliciosa [Ciardiello 2008]
- pectin methylesterase inhibitor (PMEI, 97 putative PMEI genes are identified in Brassica rapa genome. By a phylogenetic analysis, the PMEI family is divided into 10 clades with highly conserved structural characteristics. Chromosomal distribution and Ks analysis of PMEI family in Brassica rapa. Expression analysis of PMEI genes in response to male sterility, overview); Brassica rapa subsp. pekinensis [Tan 2018]
- pectin methylesterase inhibitor (PMEI, two tomato PMEIs, SolycPMEI13 and SolycPMEI14, exhibit PMEI activities and inhibit enzyme PME. In the tomato genome, there exist 48 PMEI genes with temporally and spatially regulated expression, realtime PCR expression analysis show tissue-specific expression. Recombinant expression of MBP-tagged PMEIs in Escherichia coli strain BL21 CodonPlus (DE3)-RIPL. The highest PME activity is detected in samples isolated from green fruits, whereas soluble proteins isolated from green and red fruit possess the lowest PMEI activity); Solanum lycopersicum [Jeong 2018]
- pectin methylesterase inhibitor 7 (PMEI7, inhibits the enzyme only at pH 5.0, not at pH 6.3-7.5, re-incubating the sample at pH values where the inhibitory capacity of AtPMEI7 is not expected, fully restores AtPME3 activity. PME3 enzyme-bound complex structure analysis, stability of the AtPME3-AtPMEI7 complex at acidic and neutral pH, overview. The mechanism of competition between intramolecular and intermolecular contacts is not isolated to a single pair of residues. Changes in the protonation of amino acids at the complex interface shift the network of interacting residues between intermolecular and intramolecular. These shifts ultimately regulate the stability of the PME3-PMEI7 complex and the inhibition of the PME as a function of the pH. Analysis of the conformational dynamics of the PMEI helices reveals a consistent twist of helix alphaII, which is mostly involved in the binding of AtPME3. The dihedral space explored by helix alphaII reveals the presence of several populations at pH 7.0, with values of psi dihedral angles shifting toward regions of the Ramachandran plot that do not characterize alpha-helices. PMEI7 mutated version E68A (as the wild-type protein) is able to inhibit PME activity, whereas E75A is not); Arabidopsis thaliana [Senechal 2017]
- pectin methylesterase inhibitor28 (OsPMEI28, UniProt ID Q0J8J8, recombinant expression in Oryza sativa cv. Dongjin via Agrobacterium tumafaciens LBA4404-mediated transformation, RT-PCR and real-time PCR expression analysis. Pectin methylesterases (PMEs) belonging to carbohydrate esterase family 8 cleave the ester bond between a galacturonic acid and an methyl group. The resulting change in methylesterification level plays an important role during the growth and development of plants. Optimal pectin methylesterification status in each cell type is determined by the balance between PME activity and posttranslational PME inhibition by PME inhibitors (PMEIs). Cloning, sequence analysis, and tissue-specific expression of OsPMEI28, overview); Citrus sinensis [Nguyen 2017]
- phenylmercuric acetate; Arabidopsis thaliana, Citrus sinensis [L'Enfant 2015]
- PMEI (PME inhibitor); Solanum lycopersicum [Plaza 2007]
- PMEI (i.e. PME inhibitor; i.e. PME inhibitor; i.e. PME inhibitor; i.e. PME inhibitor; i.e. PME inhibitor; i.e. PME inhibitor; i.e. PME inhibitor; i.e. PME inhibitor; i.e. PME inhibitor; i.e. PME inhibitor; i.e. PME inhibitor); Arabidopsis thaliana [Chen 2007]
- Polygalacturonate; Carica papaya, Citrus sinensis [Lourenco 1984, Koerner 1980]
- Polygalacturonate (competitive); Dickeya chrysanthemi [Pitkänen 1992]
- Polygalacturonate (completely deesterified pectin, a competitive inhibitor of PME); Dickeya chrysanthemi [Fries 2007]
- polygalacturonic acid (competitive inhibitor, inhibits the alpha isoform at pH 5.6 and the gamma isoform at pH 5.6 and pH 7.6); Vigna radiata [Goldberg 2001]
- polygalacturonic acid (end-product inhibition); Aspergillus aculeatus, Aspergillus niger, Daucus carota subsp. sativus, Dickeya chrysanthemi, Solanum lycopersicum [Jolie 2010]
- polyphenon 60 (PP60, commercial inhibitor mixture that contains 60% catechin (which consists of 34% (-)-epigallocatechin-3-gallate, 16.7% (-)-epigallocatechin, 8.7% (-)-epicatechin-3-gallate, 7.3% (-)-epicatechin, 2.8% (-)-gallocatechin gallate, and 0.5% (-)-catechin gallate), tannic acid, or (-)-epigallocatechin-3-gallate); Arabidopsis thaliana, Citrus sinensis [L'Enfant 2015]
- polyphenon 60 (PP60, exhibits 94.8% inhibition at 1 mg/ml and 26.8% at 0.1 mg/ml); Sphenophorus levis [Habrylo 2018]
- PP60 (concentration-dependent inhibition); Castilleja indivisa, Citrus sp., Cuscuta pentagona, Solanum lycopersicum [Lewis 2008]
- pressure (250-400 MPa, highest enzyme inactivation occurred at 400 mPA after 25 min, pressure pulses between 250 and 400 MPa cause inactivation between 30% and 90%); Citrus sinensis [Riahi 2003]
- Protein inhibitor (PMEI, isolated from kiwi (Actinidia deliciosa), formation at 1:1 complex with the enzyme especially at acidic conditions, no formation f enzyme-inhibitor complex at pH 8.5); Solanum lycopersicum [Di Matteo 2005]
- proteinaceous pectin methylesterase inhibitor (PMEI, isolated from kiwi fruit (Actinidia chinensis cv. Hayward), competitive, medium inhibition); Daucus carota [Ly-Nguyen 2004]
- proteinaceous pectin methylesterase inhibitor (PMEI, isolated from kiwi fruit (Actinidia chinensis cv. Hayward), noncompetitive, slight inhibition); Musa acuminata [Ly-Nguyen 2004]
- proteinaceous pectin methylesterase inhibitor (PMEI, isolated from kiwi fruit (Actinidia chinensis cv. Hayward), noncompetitive,strong inhibition); Fragaria x ananassa [Ly-Nguyen 2004]
- proteinaceous pectin methylesterase inhibitor (specific inhibition); Daucus carota subsp. sativus, Solanum lycopersicum [Jolie 2010]
- SDS; Aspergillus aculeatus, Aspergillus niger, Daucus carota subsp. sativus, Dickeya chrysanthemi, Solanum lycopersicum, Acetivibrio thermocellus [Jolie 2010, Rajulapati 2017]
- SDS (0.1% complete inactivation); Dickeya chrysanthemi [Shevchik 1996]
- SDS (78% residual activity at 10 mg/ml SDS); Aspergillus flavus [Jiang 2014]
- Silver nitrate; Prunus armeniaca [Ozler 2008]
- Silver nitrate (complete inhibition); Arabidopsis thaliana, Citrus sinensis [L'Enfant 2015]
- SnCl4; Coniella diplodiella [Versteeg 1979]
- sodium carbonate; Prunus armeniaca [Ozler 2008]
- sucrose; Carica papaya, Aspergillus aculeatus, Aspergillus niger, Daucus carota subsp. sativus, Dickeya chrysanthemi, Solanum lycopersicum [Lim 1993, Jolie 2010]
- Tannic acid (10 mg/ml tannic acid completely inhibits the enzyme); Aspergillus flavus [Jiang 2014]
- Tannic acid (exhibits 99.5% inhibition at 1 mg/ml and 55.2% at 0.1 mg/ml); Sphenophorus levis [Habrylo 2018]
- tannin; Aspergillus aculeatus, Aspergillus niger, Daucus carota subsp. sativus, Dickeya chrysanthemi, Solanum lycopersicum [Jolie 2010]
- Tween 80; Acetivibrio thermocellus [Rajulapati 2017]
- Urea; Acetivibrio thermocellus [Rajulapati 2017]
- Zn2+; Carica papaya [Kotnala 2018]
- Zn2+ (strong inhibition at 5 mM); Acetivibrio thermocellus [Rajulapati 2017]
- ZnCl2; Vitis sp. [Versteeg 1979]

Ki:
- 16 mM for Polygalacturonate; Dickeya chrysanthemi [Fries 2007]
- 4.2 mM for polygalacturonic acid (pH 5.6); Vigna radiata [Goldberg 2001]

KM:
- Michaelis-Menten kinetics; Prunus armeniaca [Uenal 2015]
- steady-state kinetics, kinetic mechanism; Dickeya chrysanthemi [Fries 2007]
- 0.016 mM for citrus pectin (pH 7.5, basic isoform); Linum usitatissimum [Al-Qsous 2004]
- 0.031 mM for citrus pectin (pH 7.5, very basic isoform, i.e. luPME5); Linum usitatissimum [Al-Qsous 2004]
- 0.06 mM for Pectin (mutant V198A, pH 7.0, 30°C); Dickeya chrysanthemi [Fries 2007]
- 0.08 mM for Pectin (pH 8.3, 50°C, isozyme PME2); Malpighia glabra [de Assis 2007]
- 0.13 mM for Pectin (wild-type enzyme, pH 7.0, 30°C); Dickeya chrysanthemi [Fries 2007]
- 0.21 mM for citrus pectin (pH 7.5, neutral isoform); Linum usitatissimum [Al-Qsous 2004]
- 0.22 mM for Pectin (mutant Q177A, pH 7.0, 30°C); Dickeya chrysanthemi [Fries 2007]
- 0.22 mM for Pectin (pH 7.0, 37°C); Carica papaya [Kotnala 2018]
- 0.51 mM for Pectin (immobilized enzyme, Vmax: 14.6 micromol/min/mg, no difference between free and immobilized enzyme in Km but in Vmax (8.4fold higher value)); Prunus armeniaca [Karakus 2008]
- 0.53 mM for Pectin (mutant M306A, pH 7.0, 30°C); Dickeya chrysanthemi [Fries 2007]
- 0.54 mM for Pectin (25°C, pH 7.5); Solanum betaceum [de los Santos 2020]
- 0.71 mM for Pectin (immobilized enzyme, at 20°C); Prunus armeniaca [Karakus 2009]
- 0.77 mM for Pectin; Prunus armeniaca [Ozler 2008]
- 0.77 mM for Pectin (free enzyme, at 20°C); Prunus armeniaca [Karakus 2009]
- 0.77 mM for Pectin (mutant T272A, pH 7.0, 30°C); Dickeya chrysanthemi [Fries 2007]
- 0.94 mM for Pectin (pH 8.3, 50°C, isozyme PME1); Malpighia glabra [de Assis 2007]
- 1.69 mM for Pectin (pH 7.5, 30°C); Prunus armeniaca [Uenal 2015]
- 2.2 mM for Pectin (mutant Q153A, pH 7.0, 30°C); Dickeya chrysanthemi [Fries 2007]
- 3.1 mM for Pectin (Citrus pectin (85% esterified), recombinant enzyme, pH 8.5, 50°C); Acetivibrio thermocellus [Rajulapati 2017]
- 3.27 mM for Pectin (recombinant enzyme, pH 3.8, 37°C); Aspergillus niger [Zhang 2018]
- 3.8 mM for Pectin (apple pectin, recombinant enzyme, pH 8.5, 50°C); Acetivibrio thermocellus [Rajulapati 2017]
- 4.2 mM for Pectin (Citrus pectin (75% esterified), recombinant enzyme, pH 8.5, 50°C); Acetivibrio thermocellus [Rajulapati 2017]
- 4.7 mM for Pectin (Citrus pectin (50% esterified), recombinant enzyme, pH 8.5, 50°C); Acetivibrio thermocellus [Rajulapati 2017]
- 8.9 mM for Pectin (Citrus pectin (25% esterified), recombinant enzyme, pH 8.5, 50°C); Acetivibrio thermocellus [Rajulapati 2017]
- for citrus pectin (pH 6 and pH 7.6); Dickeya chrysanthemi [Laurent 2000]

References:
[Markovic 1985b] Markovic, O.; Slezarik, A.; Labudova, I. Purification and characterization of pectinesterase and polygalacturonase from Trichoderma reesei (1985), FEMS Microbiol. Lett., 27, 267-271.
[Lourenco 1984] Lourenco, E.J.; Catutani, A.T. Purification and properties of pectinesterase from papaya (1984), J. Sci. Food Agric., 35, 1120-1127.
[Lim 1983] Lim, J.Y.; Fujio, Y.; Ueda, S. Purification and characterization of pectinesterase and pectin lyase from Aspergillus oryzae A-3 (1983), J. Appl. Biochem., 5, 91-98.
[Koerner 1980] Koerner, B.; Zimmermann, G.; Berk, Z. Orange pectinesterase: purification, properties, and effect on cloud stability (1980), J. Food Sci., 45, 1203-1206.
[Versteeg 1979] Versteeg, C. Pectinesterases from the orange fruit - their purification, general characteristics and juice cloud destabilizating properties (1979), Agric. Res. Rep. (Versl. Landbouwkd. Onderz.), 892, 1-109.
[Yoshihara 1977] Yoshihara, O.; Matsuo, T.; Kaji, A. Purification and properties of acid pectinesterase from Corticium rolfsii (1977), Agric. Biol. Chem., 41, 2335-2341.
[Kimura 1973] Kimura, H.; Uchino, F.; Mizushima, S. Purification and properties of pectinesterase from Acrocylindrium (1973), Agric. Biol. Chem., 37, 1209-1210.
[Pitkänen 1992] Pitkänen, K.; Heikinheimo, R.; Pakkanen, R. Purification and characterization of Erwinia chrysanthemi B374 pectin methylesterase produced by Bacillus subtilis (1992), Enzyme Microb. Technol., 14, 832-836.
[Lim 1993] Lim, Y.M.; Chung, M.C.M. Isolation and characterization of pectin methylesterase from papaya (1993), Arch. Biochem. Biophys., 307, 15-20.
[Nari 1991] Nari, J.; Noat, G.; Ricard, J. Pectin methylesterase, metal ions and plant cell-wall extension. Hydrolysis of pectin by plant cell-wall methylesterase (1991), Biochem. J., 279, 343-350.
[Shevchik 1996] Shevchik, V.E.; Condemine, G.; Hugouvieux-Cotte-Pattat, N.; Robert-Baudouy, J. Characterization of pectin methylesterase B, an outer membrane lipoprotein of Erwinia chrysanthemi 3937 (1996), Mol. Microbiol., 19, 455-466.
[Riahi 2003] Riahi, E.; Ramaswamy, H.S. High-pressure processing of apple juice: kinetics of pectin methyl esterase inactivation (2003), Biotechnol. Prog., 19, 908-914.
[Laurent 2000] Laurent, F.; Kotoujansky, A.; Bertheau, Y. Overproduction in Escherichia coli of the pectin methylesterase A from Erwinia chrysanthemi 3937: one-step purification, biochemical characterization, and production of polyclonal antibodies (2000), Can. J. Microbiol., 46, 474-480.
[Corredig 2000] Corredig, M.; Wicker, L. Role of cations in the catalysis of thermostable pectinmethylesterase extracted from Marsh grapefruit pulp (2000), J. Agric. Food Chem., 48, 3238-3244.
[Van Den Broeck 2000] Van Den Broeck, I.; Ludikhuyze, L.R.; Van Loey, A.M.; Hendrickx, M.E. Effect of temperature and/or pressure on tomato pectinesterase activity (2000), J. Agric. Food Chem., 48, 551-558.
[Goldberg 2001] Goldberg, R.; Pierron, M.; Bordenave, M.; Breton, C.; Morvan, C.; Herve du Penhoat, C. Control of mung bean pectinmethylesterase isoform activities: influence of pH and carboxyl group distribution along the pectic chains (2001), J. Biol. Chem., 276, 8841-8847.
[Al-Qsous 2004] Al-Qsous, S.; Carpentier, E.; Klein-Eude, D.; Burel, C.; Mareck, A.; Dauchel, H.; Gomord, V.; Balange, A.P. Identification and isolation of a pectin methylesterase isoform that could be involved in flax cell wall stiffening (2004), Planta, 2004, 369-378.
[Duvetter 2005] Duvetter, T.; Van Loey, A.; Smout, C.; Verlent, I.; Nguyen, B.L.; Hendrickx, M. Aspergillus aculeatus pectin methylesterase: study of the inactivation by temperature and pressure and the inhibition by pectin methylesterase inhibitor (2005), Enzyme Microb. Technol., 36, 385-390.
[Ly-Nguyen 2004] Ly-Nguyen, B.; Van Loey, A.M.; Smout, C.; Verlent, I.; Duvetter, T.; Hendrickx, M.E. Effect of intrinsic and extrinsic factors on the interaction of plant pectin methylesterase and its proteinaceous inhibitor from kiwi fruit (2004), J. Agric. Food Chem., 52, 8144-8150.
[Anthon 2006] Anthon, G.E.; Barrett, D.M. Characterization of the temperature activation of pectin methylesterase in green beans and tomatoes (2006), J. Agric. Food Chem., 54, 204-211.
[Do Amaral 2005] Do Amaral, S.H.; De Assis, S.A.; Oliveira, O.M.M.D.F. Partial purification and characterization of pectin methylesterase from orange (Citrus sinensis) CV. Pera-Rio (2005), J. Food Biochem., 29, 367-380.
[Di Matteo 2005] Di Matteo, A.; Giovane, A.; Raiola, A.; Camardella, L.; Bonivento, D.; De Lorenzo, G.; Cervone, F.; Bellincampi, D.; Tsernoglou, D. Structural basis for the interaction between pectin methylesterase and a specific inhibitor protein (2005), Plant Cell, 17, 849-858.
[Fries 2007] Fries, M.; Ihrig, J.; Brocklehurst, K.; Shevchik, V.E.; Pickersgill, R.W. Molecular basis of the activity of the phytopathogen pectin methylesterase (2007), EMBO J., 26, 3879-3887.
[Verlent 2007] Verlent, I.; Hendrickx, M.; Verbeyst, L.; Van Loey, A. Effect of temperature and pressure on the combined action of purified tomato pectinmethylesterase and polygalacturonase in presence of pectin (2007), Enzyme Microb. Technol., 40, 1141-1146.
[Plaza 2007] Plaza, L.; Duvetter, T.; Monfort, S.; Clynen, E.; Schoofs, L.; Van Loey, A.M.; Hendrickx, M.E. Purification and thermal and high-pressure inactivation of pectinmethylesterase isoenzymes from tomatoes (Lycopersicon esculentum): a novel pressure labile isoenzyme (2007), J. Agric. Food Chem., 55, 9259-9265.
[Chen 2007] Chen, L.; Ye, D. Roles of pectin methylesterases in pollen-tube growth (2007), J. Integr. Plant Biol., 49, 94-98.
[de Assis 2007] de Assis, S.A.; Martins, A.B.; Oliveira, O.M. Purification and characterization of pectin methylesterase from acerola (Malpighia glabra L.) (2007), J. Sci. Food Agric., 87, 1845-1849.
[Pelloux 2007] Pelloux, J.; Rusterucci, C.; Mellerowicz, E.J. New insights into pectin methylesterase structure and function (2007), Trends Plant Sci., 12, 267-277.
[Arotupin 2008] Arotupin, D.J.; Akinyosoye, F.A.; Onifade, A.K. Purification and characterization of pectin methylesterase from Aspergillus repens isolated from cultivated soil (2008), Afr. J. Biotechnol., 7, 1991-1998.
[Zhi 2008] Zhi, X.; Zhang, Y.; Hu, X.; Wu, J.; Liao, X. Inactivation of apple pectin methylesterase induced by dense phase carbon dioxide (2008), J. Agric. Food Chem., 56, 5394-5400.
[Karakus 2009] Karakus, E.; Pekyardimci, S. Immobilization of apricot pectinesterase (Prunus armeniaca L.) on porous glass beads and its characterization (2009), J. Mol. Catal. B, 56, 13-19.
[Lewis 2008] Lewis, K.C.; Selzer, T.; Shahar, C.; Udi, Y.; Tworowski, D.; Sagi, I. Inhibition of pectin methyl esterase activity by green tea catechins (2008), Phytochemistry, 69, 2586-2592.
[Dedeurwaerder 2009] Dedeurwaerder, S.; Menu-Bouaouiche, L.; Mareck, A.; Lerouge, P.; Guerineau, F. Activity of an atypical Arabidopsis thaliana pectin methylesterase (2009), Planta, 229, 311-321.
[Ozler 2008] Ozler, A.; Karakus, E.; Pekyardimci, S. Purification and biochemical characteristics of pectinesterase from Malatya apricot (Prunus armeniaca L.) (2008), Prep. Biochem. Biotechnol., 38, 358-375.
[Ciardiello 2008] Ciardiello, M.A.; DAvino, R.; Amoresano, A.; Tuppo, L.; Carpentieri, A.; Carratore, V.; Tamburrini, M.; Giovane, A.; Pucci, P.; Camardella, L. The peculiar structural features of kiwi fruit pectin methylesterase: amino acid sequence, oligosaccharides structure, and modeling of the interaction with its natural proteinaceous inhibitor (2008), Proteins Struct. Funct. Bioinform., 71, 195-206.
[Karakus 2008] Karakus, E.; Ozler, A.; Pekyardimci, S. Noncovalent immobilization of pectinesterase (Prunus armeniaca L.) onto bentonite (2008), Artif. Cells Blood Substit. Immobil. Biotechnol., 36, 535-550.
[Jolie 2010] Jolie, R.P.; Duvetter, T.; Van Loey, A.M.; Hendrickx, M.E. Pectin methylesterase and its proteinaceous inhibitor: a review (2010), Carbohydr. Res., 345, 2583-2595.
[Wu 2010] Wu, H.C.; Hsu, S.F.; Luo, D.L.; Chen, S.J.; Huang, W.D.; Lur, H.S.; Jinn, T.L. Recovery of heat shock-triggered released apoplastic Ca2+ accompanied by pectin methylesterase activity is required for thermotolerance in soybean seedlings (2010), J. Exp. Bot., 61, 2843-2852.
[Tu 2014] Tu, T.; Bai, Y.; Luo, H.; Ma, R.; Wang, Y.; Shi, P.; Yang, P.; Meng, K.; Yao, B. A novel bifunctional pectinase from Penicillium oxalicum SX6 with separate pectin methylesterase and polygalacturonase catalytic domains (2014), Appl. Microbiol. Biotechnol., 98, 5019-5028.
[Jiang 2014] Jiang, X.; Jia, Q.; Chen, L.; Chen, Q.; Yang, Q. Recombinant expression and inhibition mechanism analysis of pectin methylesterase from Aspergillus flavus (2014), FEMS Microbiol. Lett., 355, 12-19.
[Jiang 2013] Jiang, X.; Chen, P.; Yin, M.; Yang, Q. Constitutive expression, purification and characterisation of pectin methylesterase from Aspergillus niger in Pichia pastoris for potential application in the fruit juice industry (2013), J. Sci. Food Agric., 93, 375-381.
[Garcia-Betanzos 2017] Garcia-Betanzos, C.I.; Hernandez-Sanchez, H.; Bernal-Couoh, T.F.; Quintanar-Guerrero, D.; Zambrano-Zaragoza, M.L. Physicochemical, total phenols and pectin methylesterase changes on quality maintenance on guava fruit (Psidium guajava L.) coated with candeuba wax solid lipid nanoparticles-xanthan gum (2017), Food Res. Int., 101, 218-227 .
[Torres 2016] Torres, E.F.; Gonzalez-M, G.; Klotz, B.; Rodrigo, D. Effects of high hydrostatic pressure and temperature increase on Escherichia coli spp. and pectin methyl esterase inactivation in orange juice (2016), Food Sci. Technol. Int., 22, 173-180 .
[Habrylo 2018] Habrylo, O.; Evangelista, D.E.; Castilho, P.V.; Pelloux, J.; Henrique-Silva, F. The pectinases from Sphenophorus levis Potential for biotechnological applications (2018), Int. J. Biol. Macromol., 112, 499-508 .
[L'Enfant 2015] L'Enfant, M.; Domon, J.M.; Rayon, C.; Desnos, T.; Ralet, M.C.; Bonnin, E.; Pelloux, J.; Pau-Roblot, C. Substrate specificity of plant and fungi pectin methylesterases identification of novel inhibitors of PMEs (2015), Int. J. Biol. Macromol., 81, 681-691 .
[Senechal 2017] Senechal, F.; Habrylo, O.; Hocq, L.; Domon, J.M.; Marcelo, P.; Lefebvre, V.; Pelloux, J.; Mercadante, D. Structural and dynamical characterization of the pH-dependence of the pectin methylesterase-pectin methylesterase inhibitor complex (2017), J. Biol. Chem., 292, 21538-21547 .
[Zhang 2018] Zhang, Z.; Dong, J.; Zhang, D.; Wang, J.; Qin, X.; Liu, B.; Xu, X.; Zhang, W.; Zhang, Y. Expression and characterization of a pectin methylesterase from Aspergillus niger ZJ5 and its application in fruit processing (2018), J. Biosci. Bioeng., 126, 690-696 .
[Kotnala 2018] Kotnala, B.; N, S.M.; Vasu, P. Purification and characterization of a salt-dependent pectin methylesterase from Carica papaya fruit mesocarp-exocarp tissue (2018), J. Food Sci., 83, 2062-2070 .
[Uenal 2015] Uenal, M.U.e.; Sener, A. Extraction and characterization of pectin methylesterase from Alyanak apricot (Prunus armeniaca L) (2015), J. Food Sci. Technol., 52, 1194-1199 .
[Nguyen 2017] Nguyen, H.P.; Jeong, H.Y.; Jeon, S.H.; Kim, D.; Lee, C. Rice pectin methylesterase inhibitor28 (OsPMEI28) encodes a functional PMEI and its overexpression results in a dwarf phenotype through increased pectin methylesterification levels (2017), J. Plant Physiol., 208, 17-25 .
[Rajulapati 2017] Rajulapati, V.; Goyal, A. Molecular cloning, expression and characterization of pectin methylesterase (CtPME) from Clostridium thermocellum (2017), Mol. Biotechnol., 59, 128-140 .
[Tan 2018] Tan, C.; Liu, Z.; Huang, S.; Li, C.; Ren, J.; Tang, X.; Liu, W.; Peng, S.; Feng, H. Pectin methylesterase inhibitor (PMEI) family can be related to male sterility in Chinese cabbage (Brassica rapa ssp. pekinensis) (2018), Mol. Genet. Genomics, 293, 343-357 .
[Levesque-Tremblay 2015] Levesque-Tremblay, G.; Mueller, K.; Mansfield, S.D.; Haughn, G.W. Highly methyl esterified seeds is a pectin methyl esterase involved in embryo development (2015), Plant Physiol., 167, 725-737 .
[Jeong 2018] Jeong, H.Y.; Nguyen, H.P.; Eom, S.H.; Lee, C. Integrative analysis of pectin methylesterase (PME) and PME inhibitors in tomato (Solanum lycopersicum) identification, tissue-specific expression, and biochemical characterization (2018), Plant Physiol. Biochem., 132, 557-565 .
[de los Santos 2020] de los Santos, M.; Jacobi, S.; Miñarro, M.; Balsalobre, J.; Guillén, A.; Gorbe, M. Kinetic characterization, thermal and pH inactivation study of peroxidase and pectin methylesterase from tomato (Solanum betaceum) (2020), Food Sci. Technol., 40, 273-279 .